H1 involvement in the repression of the interferon response
Histone H1 depletion triggers an interferon response in cancer cells via activation of heterochromatic repeats. Andrea Izquierdo-Bouldstridge, et al. Nucleic Acids Res. 2017 Nov 16;45(20):11622-11642. PMC5714221, F9

Model of H1 involvement in the repression of the interferon response. Histone H1 participates in the repression of strongly silenced genes such as ISGs under basal conditions, and in the repression of non-coding transcripts derived from repeats such as satellites, transposons and endogenous retroviruses located in heterochromatic regions which may cause, upon induction in H1-depleted cells, activation of the IFN signaling pathway. Transcription of repeats may give raise to ss/dsRNAs (–) or non-B DNA structures such as R-loops (), that could be sensed by universal (HMGBs) or ligand-specific cytosolic sentinels (DDX60) that activate RNA (MDA5/IFIH1, RIG-I, LGP2, OASs) or DNA sensors (cGAS, IFI16), or by membrane-associated Toll-like receptors (TLRs). These proteins transduce the signal to specific adaptors (MAVS/IPS1, STING), leading to the activation of TBK-IRFs and IKK-NFkB. These transcription factors bind specific sites at ISG promoters, including genes for the synthesis of type I IFN that upon interaction with specific receptors lead to the activation of JAK-STAT pathway and additional IRFs. For simplicity, few of the sensor and adaptor proteins are drawn. ISGs up-regulated in multiH1 KD cells include DDX60, MDA5/IFIH1, RIG-I/DDX58, LGP2, PKR, OAS1/IFI4, OAS2, OASL, IRF1, IRF7, IRF9, IFNB, STAT1 (in green). HMGB1, HMGB2 and HMGB3 are down-regulated. Inhibitors of members of the IFN signaling pathway are shown (in red).

Automatic matches of the figure's words to Homo sapiens gene names (unchecked): DDX60, IRF3, IRF7, IRF1, STAT2, STAT1, TYK2, JAK1, IRF9
